STK39 (serine threonine kinase 39)
Signalling relations curated in SPIKE. Organism: Homo sapiens.

- Upstream: PRKCQ activates (+) STK39 by phosphorylation [Li 2004, PMID 14988727]
- Interacts with: PRKCQ [PMID 14988727]; MBP (IP) [PMID 16713569]